scavenger receptor cysteine rich
Organism: Homo sapiens
Source: OmniPath, functional category of intercellular communication
Parent category: receptor

Members (5):
CD163, CD5, MARCO, MSR1, SCARA5